# coagulation factor XIa
EC 3.4.21.27
Class: Hydrolases > Acting on peptide bonds (peptidases) > Serine endopeptidases
Also called: blood-coagulation factor XIa; activated blood-coagulation factor XI; activated plasma thromboplastin antecedent

[Reaction]
- Selective cleavage of Arg!Ala and Arg!Val bonds in factor IX to form factor IXa

[Comment]
- In peptidase family S1 (trypsin family), and one of the gamma-carboxyglutamic acid-containing blood coagulation factors. The proenzyme factor XI is activated by factor XIIa

[Orthologs]
- coagulation factor XI (F11, K01323): human F11

[History]
- EC 3.4.21.27 created 1978

[References]
- Kurachi K and Davie EW. Human factor XI (plasma thromboplastin antecedent). Methods Enzymol 80:211-220 (1981)
- Cho K et al. Active-site mapping of bovine and human blood coagulation serine proteases using synthetic peptide 4-nitroanilide and thio ester substrates. Biochemistry 23:644-50 (1984) PMID:6370301
- Fujikawa K et al. Amino acid sequence of human factor XI, a blood coagulation factor with four tandem repeats that are highly homologous with plasma prekallikrein. Biochemistry 25:2417-24 (1986) PMID:3636155
